Curated chemical-gene interactions, Comparative Toxicogenomics Database
Organism: Mus musculus

Interactions in context:
- the compound analog inhibits the reaction [NTRK2 protein binds to AP2M1 protein] (PMID 31631060)

Compound: 6-hydroxynorketamine (MeSH C050654)
